A compound

## Properties
* Formula: HClO
* Exact mass: 51.9716
* Mol weight: 52.46

## Reactions
* Cl- + Hydrogen peroxide + H+ <=> this compound + H2O (R09564, EC 1.11.2.2)

## Pathways
* Two-component system (map02020)

This compound is Hypochlorous acid.
KEGG compound C19697
Also called: Hypochlorite; HClO

## Cross-references
* CAS: 7790-92-3
* PubChem: 135626165
* PDB-CCD: 8TR[PDBj]
